Deaf1 (Deformed epidermal autoregulatory factor-1)
Drosophila melanogaster, DroID transcription factor to gene interactions

Targets from REDfly-18-JAN-11 (2):
- Dfd (Deformed)
- jing (jing)
